# MARCO
Organism: Homo sapiens
Identifier: Q9UEW3
Protein name: Macrophage receptor MARCO

Regulation collected from pathway and interaction resources:
- HOOK3 (Protein Hook homolog 3) inhibits MARCO [SIGNOR; PMID 17237231]
- SCGB3A1 (Secretoglobin family 3A member 1) acts on MARCO [CellTalkDB, Cellinker, Fantom5, HPRD, Ramilowski2015, connectomeDB2020, iTALK; PMID 12847263]
- SCGB3A2 (Secretoglobin family 3A member 2) acts on MARCO [CellChatDB, CellTalkDB, Cellinker, Fantom5, HPRD, InnateDB, Ramilowski2015, connectomeDB2020, iTALK; PMID 12847263]

Intercellular roles and location: cell surface, intracellular, plasma membrane, receptor, transmembrane, transmembrane predicted